Organism: Homo sapiens
Source: PhosphoSitePlus regulatory sites

Modified sites with a known effect (3):
- K104 monomethylation: LPRPGVIkTIGTTVG | function: methylation | process: cell differentiation, induced; transcription, induced; transcription, inhibited | PMID 25547114
- S320 phosphorylation: QSSDSLNsPTLLAL_ | function: methylation | process: cell differentiation, induced; transcription, induced | PMID 25547114
- T322 phosphorylation: SDSLNSPtLLAL___ | function: methylation | process: cell differentiation, induced; transcription, induced | PMID 25547114

Protein: FOSL2 (FOS like 2, AP-1 transcription factor subunit)
Protein type: DNA-binding; Transcription factor
UniProt: P15408
